MNXR181303: alcohol dehydrogenase [NAD(P)+]

Reaction: NADH (MNXM10) + (R)-(+)-citronellal (MNXM5387) = (+)-trans-verbenol (MNXM30173) + NAD(+) (MNXM8)
Not balanced or not checked.
EC numbers: 1.1.1.71 (alcohol dehydrogenase [NAD(P)(+)])

The same reaction in each source database:
- ModelSEED rxn35968 (alcohol dehydrogenase [NAD(P)+]; ALCOHOL-DEHYDROGENASE-NADP+-RXN.c.metaexp.CPD-12885_CPD-8833_NAD_NADH; alcohol dehydrogenase [NAD(P)]; alcohol:NAD(P)+ oxidoreductase; aldehyde reductase (NADPH/NADH); retinal reductase): NAD + 3 H+ + (+)-trans-verbenol = NADH + (R)-(+)-Citronellal
